CES5A (Homo sapiens): relations recorded in Comparative Toxicogenomics Database
This database curates links between chemicals and genes. Its gene-to-gene pairs are inferred by rule, often only because both genes are linked to the same chemical, so the cited papers may not show a direct effect.

CES5A is affected by Arsenic [PMID 25304211]; CGP 52608 [PMID 28238834]; Vincristine [PMID 23649840]; atrazine [PMID 22378314]; benzo[a]pyrene [PMID 27901495, 30157460]; benzo[e]pyrene [PMID 30157460]; bisphenol A [PMID 24214726, 25181051]; formaldehyde [PMID 23649840]; methapyrilene [PMID 30157460]; paracetamol [PMID 29067470]; perfluorooctanoic acid [PMID 37302725]; rotenone [PMID 29955902]; sodium arsenite [PMID 29301061].
CES5A is in a complex with RORA.